MNXR137397: Fatty acid permease

Reaction: C26-acid [side 1] = C26-acid [side 2]
Mass and charge balanced. Transport between compartments.
Compounds:
- C26-acid (MNXM10852; seedM:cpd16799)

The same reaction in each source database:
- ModelSEED rxn13162 (Fatty acid permease; Uc26): C26-acid [outside] = C26-acid [inside]
